Organism: Homo sapiens

Complexes listed under this subunit:
- [this subunit] x9 [PDB; PDB:2vx2]

Subunit: ECHDC3